Organism: Human herpesvirus 8 (HHV-8) (Kaposi's sarcoma-associated herpesvirus)
Source: UbiBrowser, known E3 ligase substrates

Substrates (1):
- HEY1: PMID 22199232

E3 family: Other
E3 ubiquitin ligase: ORF50
